One subsystem of Bordbar2011_TissueSpecific-Hepatocyte_MetabolicNetwork (BioModels MODEL1111070001), a genome-scale metabolic model of Homo sapiens: 1 reaction and 1 gene.

1. spermidine synthase, EC 2.5.1.16
   S-Adenosylmethioninamine + Putrescine -> 5-Methylthioadenosine + H+ + Spermidine  (cytoplasm)
   Genes: NM_003132.2

Subsystem: beta-Alanine metabolism